Argininosuccinate synthase (gene ARGG, UniProt A7I281, HMDBP12511); also called Citrulline--aspartate ligase

Organism: Campylobacter hominis ATCC BAA-381
EC: 6.3.4.5
Domains: Arginosuc_synth (PF00764)

Reactions:
Adenosine triphosphate + Citrulline + L-Aspartic acid = Adenosine monophosphate + Pyrophosphate + Argininosuccinic acid (experimental data; R01954)

Associated metabolites:
Carbamoyl

Pathways:
Alanine, aspartate and glutamate metabolism (map00250); Arginine biosynthesis (map00220); Biosynthesis of amino acids (map01230); Biosynthesis of secondary metabolites (map01110); L-arginine biosynthesis

Gene Ontology:
Biological process: arginine biosynthetic process
Cellular component: cytoplasm
Molecular function: ATP binding; argininosuccinate synthase activity